MIBiG BGC0002042: anthelvencin A, anthelvencin B, anthelvencin C

Organism: Streptomyces venezuelae (NCBI taxon 54571)
Biosynthetic class: NRPS, Type I
Locus: MK483114.1, positions 1540-27652. Evidence linking the locus to the compound: Knock-out studies
Annotation: completeness complete, quality questionable.

Compounds
- anthelvencin A: C19H25N9O3, 427.2080 Da; SMILES O=C(NCCC(N)=N)C1=CC(NC(C2=CC(NC(C3CCC(N)=N3)=O)=CN2C)=O)=CN1; bioactivity: anthelmintic; structure evidence: NMR; Mass spectrometry
- anthelvencin B:  C18H23N9O3, 413.1924 Da; SMILES O=C(NCCC(N)=N)C1=CC(NC(C2=CC(NC(C3CCC(N)=N3)=O)=CN2)=O)=CN1; structure evidence: Mass spectrometry
- anthelvencin C:  C20H27N9O3, 441.4960 Da; SMILES CN1C=C(NC(=O)C2=CC(NC(=O)C3CCC(N)=N3)=CN2C)C=C1C(=O)NCCC(=N)N; structure evidence: Mass spectrometry; database ids npatlas:NPA033489

Assembly line
Module Unk01 on ant22 (NRPS type1): adenylation selecting 4-acetamidopyrrole-2-carboxylic acid [Sequence-based prediction]

Genes, in cluster order
- ant22 (QEG98935.1): ant22. role: activation / processing; domain order AMP-binding
- ant21 (QEG98936.1): ant21. role: transport
- ant20 (QEG98937.1): ant20. role: transport
- ant1 (QEG98938.1): ant1. role: regulation
- ant2 (QEG98939.1): ant2. role: scaffold biosynthesis; domain order Condensation_LCL
- ant3 (QEG98940.1): ant3. role: precursor biosynthesis; domains Aldedh
- ant4 (QEG98941.1): ant4. role: precursor biosynthesis
- ant5 (QEG98942.1): ant5. role: precursor biosynthesis
- ant6 (QEG98943.1): ant6. role: precursor biosynthesis
- ant8 (QEG98956.1): ant8. role: precursor biosynthesis (shown by knock-out)
- ant9 (QEG98944.1): ant9. role: precursor biosynthesis; domain order NAD_binding_4
- ant10 (QEG98945.1): ant10. role: precursor biosynthesis; domains Glycos_transf_1
- ant11 (QEG98946.1): ant11. role: precursor biosynthesis; domains NTP_transf_3
- ant12 (QEG98947.1): ant12. role: precursor biosynthesis; domain order Aminotran_1_2
- ant13 (QEG98948.1): ant13. role: precursor biosynthesis
- ant14 (QEG98949.1): ant14. role: scaffold biosynthesis
- ant15 (QEG98950.1): ant15. role: tailoring
- ant16 (QEG98951.1): ant16. role: scaffold biosynthesis; domain order Condensation_LCL
- ant17 (QEG98952.1): ant17. role: precursor biosynthesis; domain order PKS_ER
- ant19 (QEG98953.1): ant19. role: scaffold biosynthesis; domain order PCP
- ant23 (QEG98954.1): ant23. role: scaffold biosynthesis (shown by knock-out)
- ant24 (QEG98955.1): ant24. role: precursor biosynthesis (shown by knock-out; other in vivo study); domains ectoine_synt

References: PMID 32129986, PMID 5883498